Organism: Homo sapiens
Source: OmniPath, functional category of intercellular communication

Members (44):
ANPEP, CORIN, CPD, CPM, CPO, ECE1, ECE2, ECEL1, ENPEP, HPN, HTRA1, IDE, KEL, LNPEP, LVRN, MME, MMEL1, MMP15, MMP16, MMP17, MMP24, MMP25, PHEX, PRSS21, PRSS37, PRSS41, PRSS55, PRSS8, ST14, TMPRSS11A, TMPRSS11B, TMPRSS11D, TMPRSS11E, TMPRSS11F, TMPRSS12, TMPRSS13, TMPRSS2, TMPRSS4, TMPRSS5, TMPRSS6, TMPRSS7, TMPRSS9, TPSG1, TRHDE

Category: cell surface peptidase